ANXA10 (Homo sapiens): relations recorded in Comparative Toxicogenomics Database
Gene-to-gene relations here were derived automatically, often by joining two papers through a shared chemical. They need not mean that one gene acts on the other.

ANXA10 has its expression controlled by INS [PMID 28628672]; PPARA [PMID 19710929].
ANXA10 is affected by 17beta-estradiol [PMID 20106945]; 2,3,7,8-tetrachlorodibenzodioxine [PMID 20106945, 23625689]; 2-palmitoylglycerol [PMID 37199045]; 3-isobutyl-1-methyl-7H-xanthine [PMID 28628672]; CH-223191 [PMID 23625689]; N-Nitrosopyrrolidine [PMID 32234424]; O-methyleugenol [PMID 32234424]; Rosiglitazone [PMID 25572481]; Thiamethoxam [PMID 32194361]; Zinc deficiency [PMID 16979875, 18356318, 20857495]; aflatoxin B1 [PMID 20106945, 22100608, 27153756]; aldehyde [PMID 25014914]; benzo[a]pyrene [PMID 20106945, 32234424]; bisphenol A [PMID 28628672, 31601247]; bisphenol F [PMID 28628672]; butanal [PMID 26079696]; carbendazim [PMID 32194361]; chlorpyrifos [PMID 32194361]; cisplatin [PMID 21858171]; cyclosporin A [PMID 20106945]; cyprodinil [PMID 32194361]; dexamethasone [PMID 28628672]; difenoconazole [PMID 32194361]; dimethomorph [PMID 32194361]; dimethylarsinous acid [PMID 23487506].
ANXA10 is affected by enilconazole [PMID 32194361]; epoxiconazole [PMID 32194361]; ethoprophos [PMID 32194361]; fenhexamid [PMID 32194361]; fludioxonil [PMID 32194361]; flusilazole [PMID 32194361]; fluxapyroxad [PMID 32194361]; indometacin [PMID 28628672]; iprodione [PMID 32194361]; myclobutanil [PMID 32194361]; paracetamol [PMID 21420995, 29067470, 33387578]; pentanal [PMID 26079696]; perfluorooctane-1-sulfonic acid [PMID 27153767]; phorbol 13-acetate 12-myristate [PMID 16979875]; pirinixic acid [PMID 19710929]; piroxicam [PMID 21858171]; prochloraz [PMID 32194361]; propanal [PMID 26079696]; propiconazole [PMID 32194361]; silicon dioxide [PMID 25895662]; sodium arsenite [PMID 29301061]; tebuconazole [PMID 32194361]; thiram [PMID 32194361]; troglitazone [PMID 25572481]; valproic acid [PMID 29154799].